Reaction: 36 hexadecanoate + 2 tetradecanoate + 50 octadecenoate + 100 sn-glycero-3-phosphoethanolamine + 5 tetradecenoic acid + 7 hexadecenoate = 100 acyl-glycerophosphoethanolamine + 100 H2O
Not balanced or not checked.
Compounds:
- hexadecanoate (MNXM108; chebi:7896), C16H31O2, charge -1, SMILES CCCCCCCCCCCCCCCC(=O)[O-]
- tetradecanoate (MNXM314; chebi:30807), C14H27O2, charge -1, SMILES CCCCCCCCCCCCCC(=O)[O-]
- octadecenoate (MNXM65309; chebi:78049), CO2*, charge -1, SMILES [*]C(=O)[O-]
- sn-glycero-3-phosphoethanolamine (MNXM734941; chebi:143890), C5H14NO6P, charge 0, SMILES [NH3+]CCOP(=O)([O-])OC[C@H](O)CO
- tetradecenoic acid (MNXM83847; chebi:36004), CHO2*, charge 0, SMILES [*]C(=O)O
- hexadecenoate (MNXM900; seedM:cpd15237)
- acyl-glycerophosphoethanolamine (MNXM90937; seedM:cpd15647)
- H2O (WATER; mnx:WATER), H2O, charge 0, SMILES [H]O[H]

The same reaction in each source database:
- ModelSEED: H2O + acyl-glycerophosphoethanolamine = H+ + 0.36 Palmitate + Glycerophosphoethanolamine + 0.02 Myristic acid + 0.07 hexadecenoate + 0.5 octadecenoate + 0.05 tetradecenoate

Names: Lysophospholipase L (acyl-glycerophosphoethanolamine); LPLIPA2

Source identifiers: ModelSEED rxn10083
MetaNetX MNXR144683
